ADP-L-glycero-beta-D-manno-heptose biosynthesis in Yersinia pestis bv. Antiqua (strain Nepal516)

Class: Nucleotide-sugar biosynthesis

Sub-pathway: ADP-L-glycero-beta-D-manno-heptose from D-glycero-beta-D-manno-heptose 7-phosphate
Step 1 of 4: Bifunctional protein HldE, gene hldE (YPN_0514), UniProt Q1CMD4, EC 2.7.1.167, 2.7.7.70
  D-glycero-beta-D-manno-heptose 7-phosphate + ATP = D-glycero-beta-D-manno-heptose 1,7-bisphosphate + ADP + H(+) [RHEA:27473]
  D-glycero-beta-D-manno-heptose 1-phosphate + ATP + H(+) = ADP-D-glycero-beta-D-manno-heptose + diphosphate [RHEA:27465]
  Function: Catalyzes the phosphorylation of D-glycero-D-manno-heptose 7-phosphate at the C-1 position to selectively form D-glycero-beta-D-manno-heptose-1,7-bisphosphate.
  Function: Catalyzes the ADP transfer from ATP to D-glycero-beta-D-manno-heptose 1-phosphate, yielding ADP-D-glycero-beta-D-manno-heptose.
  Evidence for the pathway: by sequence model
Step 3 of 4: Bifunctional protein HldE, gene hldE (YPN_0514), UniProt Q1CMD4, EC 2.7.1.167, 2.7.7.70
  D-glycero-beta-D-manno-heptose 7-phosphate + ATP = D-glycero-beta-D-manno-heptose 1,7-bisphosphate + ADP + H(+) [RHEA:27473]
  D-glycero-beta-D-manno-heptose 1-phosphate + ATP + H(+) = ADP-D-glycero-beta-D-manno-heptose + diphosphate [RHEA:27465]
  Function: Catalyzes the phosphorylation of D-glycero-D-manno-heptose 7-phosphate at the C-1 position to selectively form D-glycero-beta-D-manno-heptose-1,7-bisphosphate.
  Function: Catalyzes the ADP transfer from ATP to D-glycero-beta-D-manno-heptose 1-phosphate, yielding ADP-D-glycero-beta-D-manno-heptose.
  Evidence for the pathway: by sequence model
Step 4 of 4: ADP-L-glycero-D-manno-heptose-6-epimerase, gene hldD (YPN_3792), UniProt Q1CD11, EC 5.1.3.20
  ADP-D-glycero-beta-D-manno-heptose = ADP-L-glycero-beta-D-manno-heptose [RHEA:17577]
  Cofactors: NADP(+)
  Function: Catalyzes the interconversion between ADP-D-glycero-beta-D-manno-heptose and ADP-L-glycero-beta-D-manno-heptose via an epimerization at carbon 6 of the heptose.
  Evidence for the pathway: by sequence model
